Kinetic measurements of one enzymatic reaction
Saccharomyces cerevisiae: phosphoenolpyruvate carboxykinase (ATP) (EC 4.1.1.49), PCK1 (P10963). Source: Nucleotide specificity of Saccharomyces cerevisiae phosphoenolpyruvate carboxykinase Kinetics, fluorescence spectroscopy, and molecular simulation studies (PMID 16330239).
  forward direction; cofactor Mn2+; rate law Michaelis-Menten; recombinant; pH 7, 30 °C; kcat/Km(CTP) 3500 M^-1 s^-1, kcat 8.9 ± 0.3 s^-1, Km(CTP) 0.00256 ± 0.00055 M, concentration(CTP) 0.00077 to 0.0128 M, concentration(Oxaloacetate) 0.0005 M
  reverse direction; cofactor Mn2+; rate law Michaelis-Menten; recombinant; pH 6.9, 30 °C; concentration(Phosphoenolpyruvate) 0.0025 M, concentration(CDP) 0.003 to 0.017 M, kcat/Km(CDP) 0 to 350 M^-1 s^-1, Km(CDP) 0.011 M, kcat 3.8 s^-1

Reaction: CTP + Oxaloacetate <-> Phosphoenolpyruvate + CO2 + CDP (SABIO-RK)